# secreted
Organism: Homo sapiens
Source: connectomeDB2020, location

Members (641):
1. 2, A2M, AANAT, ACE, ADCYAP1, ADIPOQ, ADM, ADM2, AGRN, AGRP, AGT, AHSG, ALB, ALKAL1, ALKAL2, AMBN, AMELX, AMELY, AMH, ANG, ANGPT1, ANGPT2, ANGPT4, ANGPTL1, ANGPTL2, ANGPTL3, ANOS1, ANXA1, ANXA2, APELA, APLN, APOB, APOD, APOE, APP, AREG, ARTN, ASIP, AVP, AZGP1, B2M, BAG6, BDNF, BGN, BMP10, BMP15, BMP2, BMP3, BMP4, BMP5
2. BMP6, BMP7, BMP8A, BTC, C1QA, C1QB, C1QTNF1, C3, C4A, C4B, C4BPA, C5, CALCA, CALCB, CALR, CAMP, CCK, CCL1, CCL11, CCL13, CCL14, CCL15, CCL16, CCL17, CCL18, CCL19, CCL2, CCL20, CCL21, CCL22, CCL23, CCL24, CCL25, CCL26, CCL27, CCL28, CCL3, CCL3L1, CCL4, CCL4L1, CCL5, CCL7, CCL8, CCN1, CCN2, CCN3, CCN4, CD160, CD40LG, CD55
3. CD59, CD5L, CD70, CD86, CD99, CEL, CFH, CFP, CGA, CGB8, CGN, CHAD, CIRBP, CLCF1, CLEC11A, CNTF, CNTN2, COL11A1, COL14A1, COL18A1, COL1A1, COL1A2, COL2A1, COL3A1, COL4A1, COL4A2, COL4A3, COL4A5, COL4A6, COL5A1, COL5A2, COL5A3, COL8A1, COL9A1, COL9A2, COL9A3, COLQ, COMP, CORT, CP, CPAMD8, CRH, CRIPTO, CRLF1, CRP, CSF1, CSF2, CSF3, CSH1, CTF1
4. CTHRC1, CX3CL1, CXCL1, CXCL10, CXCL11, CXCL12, CXCL13, CXCL14, CXCL16, CXCL17, CXCL2, CXCL3, CXCL5, CXCL6, CXCL8, CXCL9, CYTL1, DCN, DEFB1, DEFB103B, DEFB106B, DEFB4A, DHH, DKK1, DKK2, DKK4, DLK1, DSPP, EBI3, ECM1, EDA, EDIL3, EDN1, EDN2, EDN3, EFEMP1, EGF, ENAM, ENHO, EPGN, EPO, EREG, F10, F11, F12, F13A1, F2, F7, F8, F9
5. FAM3C, FAM3D, FASLG, FAT4, FBLN1, FBN1, FCN2, FGA, FGB, FGF1, FGF10, FGF13, FGF16, FGF17, FGF18, FGF19, FGF2, FGF20, FGF21, FGF22, FGF23, FGF3, FGF4, FGF5, FGF6, FGF7, FGF8, FGF9, FGG, FGL1, FLT3LG, FN1, FNDC5, FSHB, FSTL1, FZD8, GAL, GALP, GAS6, GAST, GCG, GDF1, GDF11, GDF15, GDF2, GDF3, GDF5, GDF6, GDF7, GDF9
6. GDNF, GH1, GH2, GHRH, GHRL, GIP, GLG1, GNAS, GNRH1, GNRH2, GPHA2, GPHB5, GPI, GREM1, GRN, GRP, GUCA2A, GUCA2B, GZMB, HBEGF, HCRT, HEBP1, HGF, HMGB1, HP, HRG, HSP90AA1, HSPG2, IAPP, IFNA10, IFNA13, IFNA14, IFNA16, IFNA17, IFNA2, IFNA21, IFNA4, IFNA5, IFNA6, IFNA7, IFNA8, IFNB1, IFNE, IFNG, IFNK, IFNL1, IFNL2, IFNL3, IFNL4, IFNW1
7. IGF1, IGF2, IGFBP4, IGFL1, IGFL2, IGFL3, IHH, IL10, IL11, IL12A, IL12B, IL13, IL15, IL16, IL17A, IL17B, IL17C, IL17F, IL18, IL19, IL1A, IL1B, IL1F10, IL1RN, IL2, IL20, IL21, IL22, IL23A, IL24, IL25, IL26, IL27, IL3, IL31, IL32, IL33, IL34, IL36A, IL36RN, IL4, IL5, IL6, IL7, IL9, INHA, INHBA, INHBB, INHBC, INS
8. INSL3, INSL5, KISS1, KITLG, KMT2E, KNG1, L1CAM, LACRT, LAMA1, LAMA2, LAMA3, LAMA5, LAMB1, LAMB2, LAMC2, LCN1, LCN2, LEAP2, LEFTY2, LEP, LGALS1, LGALS3, LGALS3BP, LGALS9, LGI1, LGI2, LGI3, LGI4, LHB, LIF, LIN7C, LIPC, LIPH, LPA, LPL, LRFN5, LRRC4B, LTA, LTBP1, LTBP3, LTF, LY86, MATN1, MBL2, MDK, MEPE, MFGE8, MFNG, MIA, MICA
9. MICB, MIF, MLN, MMP1, MMP12, MMP13, MMP2, MMP7, MMP9, MMRN2, MSMP, MST1, MSTN, MUC1, MUC2, MUC7, MYL9, MYOC, NAMPT, NDP, NECTIN1, NECTIN4, NELL2, NGF, NID1, NID2, NMB, NMS, NMU, NODAL, NPB, NPFF, NPNT, NPPA, NPPB, NPPC, NPS, NPVF, NPW, NPY, NRG1, NRG2, NRG4, NRTN, NTF3, NTF4, NTN1, NTN3, NTN4, NTNG1
10. NTNG2, NTS, NXPH1, NXPH2, NXPH3, ORM1, OSM, OSTN, OXT, PCNA, PCSK9, PDCD1LG2, PDGFA, PDGFB, PDGFC, PDGFD, PDYN, PENK, PF4, PF4V1, PGF, PGLYRP1, PIP, PLA2G10, PLA2G2A, PLAT, PLAU, PLG, PLTP, PMCH, PNOC, PODXL, POMC, POSTN, PPBP, PPY, PRG4, PRL, PRLH, PRND, PROC, PROK1, PROK2, PROS1, PSAP, PSPN, PTH, PTH2, PTHLH, PTMA
11. PTN, PVR, PYY, QRFP, RAET1E, RARRES2, RBP3, RBP4, RELN, REN, RGMA, RGMB, RLN1, RLN2, RLN3, RNASE2, RPH3A, RPS19, RSPO1, RSPO2, RSPO3, RSPO4, S100A8, S100A9, SAA1, SCGB1A1, SCGB3A1, SCGB3A2, SCT, SECTM1, SEMA3A, SEMA3B, SEMA3C, SEMA3D, SEMA3E, SEMA3F, SEMA3G, SERPINA1, SERPINC1, SERPINE1, SERPINE2, SERPINF1, SERPING1, SFRP1, SFRP2, SFTPA1, SFTPA2, SFTPD, SHH, SIRPB2
12. SLAMF7, SLIT1, SLIT2, SLIT3, SLPI, SLURP1, SNCA, SOST, SOSTDC1, SPINK1, SPON1, SPON2, SPP1, SPX, SST, TAC1, TAC3, TAC4, TAFA4, TCN1, TCTN1, TF, TFF2, TFF3, TFPI, TG, TGFA, TGFB1, TGFB2, TGFB3, TGM2, THBS1, THBS2, THPO, TIMP1, TIMP2, TIMP3, TNC, TNF, TNFSF10, TNFSF11, TNFSF12, TNFSF13, TNFSF13B, TNFSF14, TNFSF15, TOR2A, TRH, TSHB, TSLP
13. UCN, UCN2, UCN3, ULBP1, ULBP2, UTS2, UTS2B, VASP, VCAM1, VCAN, VEGFA, VEGFB, VEGFC, VEGFD, VIM, VIP, VTN, VWF, WNT1, WNT10A, WNT10B, WNT11, WNT16, WNT2, WNT2B, WNT3, WNT3A, WNT4, WNT5A, WNT5B, WNT6, WNT7A, WNT7B, WNT8A, WNT9A, WNT9B, XCL1, XCL2, YBX1, ZG16B, ZP3